Tyro3: innate immunity interactions
Curated in InnateDB. Organism: Mus musculus.

- Phosphorylation of Tyro3 by Tyro3 (phosphorylation reaction; Tyro3 as enzyme, Tyro3 as enzyme target). in-gel kinase assay, osteoclast, PMID 11084030